Reaction: UDP-L-rhamnose:luteolin-7-O-beta-D-glucoside 2''-O-alpha-L-rhamnosyltransferase
KEGG reaction R06829

Equation:
Luteolin 7-O-beta-D-glucoside + UDP-L-rhamnose <=> Scolymoside + UDP

Compounds:
UDP (C00015, C9H14N2O12P2)
UDP-L-rhamnose (C02199, C15H24N2O16P2)
Luteolin 7-O-beta-D-glucoside (C03951, C21H20O11)
Scolymoside (C12630, C27H30O15)

Substrate-product pairs:
UDP / UDP-L-rhamnose (RC00005)
Luteolin 7-O-beta-D-glucoside / Scolymoside (RC00049)

Pathways:
Flavone and flavonol biosynthesis (map00944)

Enzymes:
flavanone 7-O-glucoside 2''-O-beta-L-rhamnosyltransferase (EC 2.4.1.236)

Orthologs:
flavanone 7-O-glucoside 2''-O-beta-L-rhamnosyltransferase (C12RT1, K13080)

Comment:
flavanone 7-O-glucoside 2''-O-beta-L-rhamnosyltransferase
